Equation: tRNA(Tyr) + L-tyrosine + ATP = L-tyrosyl-tRNA(Tyr) + AMP + diphosphate + H(+)
Left side:
- tRNA(Tyr): GENERIC:9707; reactive part AMP 3'-end residue (CHEBI:78442)
- L-tyrosine [L-tyrosine zwitterion]: CHEBI:58315; formula C9H11NO3, charge 0; SMILES [NH3+][C@@H](Cc1ccc(O)cc1)C(=O)[O-]
- ATP [ATP(4−)]: CHEBI:30616; formula C10H12N5O13P3, charge -4; SMILES Nc1ncnc2c1ncn2[C@@H]1O[C@H](COP(=O)([O-])OP(=O)([O-])OP(=O)([O-])[O-])[C@@H](O)[C@H]1O
Right side:
- L-tyrosyl-tRNA(Tyr): GENERIC:9706; reactive part 3'-(L-tyrosyl)adenylyl group (CHEBI:78536)
- AMP [adenosine 5'-monophosphate(2−)]: CHEBI:456215; formula C10H12N5O7P, charge -2; SMILES Nc1ncnc2c1ncn2[C@@H]1O[C@H](COP(=O)([O-])[O-])[C@@H](O)[C@H]1O
- diphosphate [diphosphate(3−)]: CHEBI:33019; formula HO7P2, charge -3; SMILES O=P([O-])([O-])OP(=O)([O-])O
- H(+) [hydron]: CHEBI:15378; formula H, charge 1; SMILES [H+]
Reaction SMILES (left to right): *P(=O)([O-])OC[C@H]1O[C@@H](N2C=NC3=C(N)N=CN=C32)[C@H](O)[C@@H]1O.[NH3+][C@@H](CC1=CC=C(O)C=C1)C(=O)[O-].NC1=NC=NC2=C1N=CN2[C@@H]1O[C@H](COP(=O)([O-])OP(=O)([O-])OP(=O)([O-])[O-])[C@@H](O)[C@H]1O>>*P(=O)([O-])OC[C@H]1O[C@@H](N2C=NC3=C2N=CN=C3N)[C@H](O)[C@@H]1OC(=O)[C@@H](N)CC1=CC=C(O)C=C1.NC1=NC=NC2=C1N=CN2[C@@H]1O[C@H](COP(=O)([O-])[O-])[C@@H](O)[C@H]1O.O=P([O-])([O-])OP(=O)([O-])O.[H+]
Status: approved, chemically balanced.

Enzymes curated in Swiss-Prot (550 proteins, 524 organisms):
- Acanthamoeba polyphaga mimivirus (APMV): YARS (Q5UPJ7; experimental; PMID:17855524)
- Acidithiobacillus ferrooxidans (Thiobacillus ferrooxidans): tyrS (P41256; experimental; PMID:11240138, PMID:7517395)
- Escherichia coli (strain K12): tyrS (P0AGJ9; experimental; PMID:10572925, PMID:11006270, PMID:4292198, PMID:4579631)
- Geobacillus stearothermophilus (Bacillus stearothermophilus): tyrS (P00952; experimental; PMID:10630994, PMID:11023793, PMID:11023794, PMID:11401566, PMID:1542120)
- Homo sapiens (Human): YARS1 (P54577; physiological direction left-to-right; experimental; PMID:22291016, PMID:25533949, PMID:9162081, PMID:16429158); YARS2 (Q9Y2Z4; experimental; PMID:15779907, PMID:17997975)
- Saccharomyces cerevisiae (strain ATCC 204508 / S288c) (Baker's yeast): TYS1 (P36421; experimental; PMID:3535890, PMID:8509419); MSY1 (P48527; by similarity)
- Acetivibrio thermocellus (strain ATCC 27405 / DSM 1237 / JCM 9322 / NBRC 103400 / NCIMB 10682 / NRRL B-4536 / VPI 7372) (Clostridium thermocellum): tyrS (A3DDC9; by sequence model)
- Acholeplasma laidlawii (strain PG-8A): tyrS (A9NHF4; by sequence model)
- Acidothermus cellulolyticus (strain ATCC 43068 / DSM 8971 / 11B): tyrS (A0LUB6; by sequence model)
- Acinetobacter baylyi (strain ATCC 33305 / BD413 / ADP1): tyrS (Q6FG10; by sequence model)
- Aeromonas hydrophila subsp. hydrophila (strain ATCC 7966 / DSM 30187 / BCRC 13018 / CCUG 14551 / JCM 1027 / KCTC 2358 / NCIMB 9240 / NCTC 8049): tyrS (A0KFT8; by sequence model)
- Aeropyrum pernix (strain ATCC 700893 / DSM 11879 / JCM 9820 / NBRC 100138 / K1): tyrS (Q9YA64; by sequence model)
- Agrobacterium fabrum (strain C58 / ATCC 33970) (Agrobacterium tumefaciens (strain C58)): tyrS (Q8UED2; by sequence model)
- Aliivibrio fischeri (strain ATCC 700601 / ES114) (Vibrio fischeri): tyrS (Q5E424; by sequence model)
- Aliivibrio fischeri (strain MJ11) (Vibrio fischeri): tyrS (B5FFR9; by sequence model)
- Aliivibrio salmonicida (strain LFI1238) (Vibrio salmonicida (strain LFI1238)): tyrS (B6EHW3; by sequence model)
- Amoebophilus asiaticus (strain 5a2): tyrS (B3ERY6; by sequence model)
- Anaeromyxobacter dehalogenans (strain 2CP-C): tyrS (Q2IPT7; by sequence model)
- Anaeromyxobacter dehalogenans (strain ATCC BAA-258 / DSM 21875 / 2CP-1): tyrS (B8JFS8; by sequence model)
- Anaeromyxobacter sp. (strain K): tyrS (B4UGQ8; by sequence model)
- Anaplasma marginale (strain St. Maries): tyrS (Q5P9K5; by sequence model)
- Anaplasma phagocytophilum (strain HZ): tyrS (Q2GIN1; by sequence model)
- Aquifex aeolicus (strain VF5): tyrS (O67632; by sequence model)
- Arabidopsis thaliana (Mouse-ear cress): At1g28350 (F4HWL4; curator inference); At2g33840 (Q8S9J2; curator inference); EMB2768 (Q9M876; by similarity)
- Archaeoglobus fulgidus (strain ATCC 49558 / DSM 4304 / JCM 9628 / NBRC 100126 / VC-16): tyrS (O29482; by sequence model)
- Aromatoleum aromaticum (strain DSM 19018 / LMG 30748 / EbN1) (Azoarcus sp. (strain EbN1)): tyrS (Q5P7U2; by sequence model)
- Aster yellows witches'-broom phytoplasma (strain AYWB): tyrS (Q2NJG7; by sequence model)
- Bacillus anthracis: tyrS1 (Q81KS9; by sequence model); tyrS2 (Q81XC6; by sequence model)
- Bacillus caldotenax: tyrS (P04077; by sequence model)
- Bacillus cereus (strain ATCC 10987 / NRS 248): tyrS2 (Q72Y10; by sequence model); tyrS1 (Q72Z73; by sequence model)
- Bacillus cereus (strain ATCC 14579 / DSM 31 / CCUG 7414 / JCM 2152 / NBRC 15305 / NCIMB 9373 / NCTC 2599 / NRRL B-3711): tyrS2 (Q815S0; by sequence model); tyrS1 (Q817A2; by sequence model)
- Bacillus cereus (strain ZK / E33L): tyrS2 (Q631P9; by sequence model); tyrS1 (Q633D2; by sequence model)
- Bacillus licheniformis (strain ATCC 14580 / DSM 13 / JCM 2505 / CCUG 7422 / NBRC 12200 / NCIMB 9375 / NCTC 10341 / NRRL NRS-1264 / Gibson 46): tyrS1 (Q65G35; by sequence model); tyrS2 (Q65MW0; by sequence model)
- Bacillus pumilus (strain SAFR-032): tyrS (A8FGA6; by sequence model)
- Bacillus subtilis (strain 168): tyrS1 (P22326; by sequence model); tyrS2 (P25151; by sequence model)
- Bacillus thuringiensis subsp. konkukian (strain 97-27): tyrS2 (Q6HBJ0; by sequence model); tyrS1 (Q6HCM0; by sequence model)
- Bacillus velezensis (strain DSM 23117 / BGSC 10A6 / LMG 26770 / FZB42) (Bacillus amyloliquefaciens subsp. plantarum): tyrS (A7Z7R1; by sequence model)
- Bacteroides fragilis (strain ATCC 25285 / DSM 2151 / CCUG 4856 / JCM 11019 / LMG 10263 / NCTC 9343 / Onslow / VPI 2553 / EN-2): tyrS (Q5LJ19; by sequence model)
- Bacteroides fragilis (strain YCH46): tyrS (Q650K7; by sequence model)
- Bacteroides thetaiotaomicron (strain ATCC 29148 / DSM 2079 / JCM 5827 / CCUG 10774 / NCTC 10582 / VPI-5482 / E50): tyrS (Q8A2S5; by sequence model)
- Bartonella henselae (strain ATCC 49882 / DSM 28221 / CCUG 30454 / Houston 1) (Rochalimaea henselae): tyrS (Q6G3B6; by sequence model)
- Bartonella quintana (strain Toulouse) (Rochalimaea quintana): tyrS (Q6FZW4; by sequence model)
- Bdellovibrio bacteriovorus (strain ATCC 15356 / DSM 50701 / NCIMB 9529 / HD100): tyrS (Q6MNQ2; by sequence model)
- Beijerinckia indica subsp. indica (strain ATCC 9039 / DSM 1715 / NCIMB 8712): tyrS (B2IAX9; by sequence model)
- Bifidobacterium adolescentis (strain ATCC 15703 / DSM 20083 / NCTC 11814 / E194a): tyrS (A1A1W2; by sequence model)
- Bifidobacterium animalis subsp. lactis (strain AD011): tyrS (B8DU64; by sequence model)
- Bifidobacterium longum (strain DJO10A): tyrS (B3DSX9; by sequence model)
- Bifidobacterium longum (strain NCC 2705): tyrS (Q8G5G1; by sequence model)
- Bifidobacterium longum subsp. infantis (strain ATCC 15697 / DSM 20088 / JCM 1222 / NCTC 11817 / S12): tyrS (B7GTN2; by sequence model)
- Blochmanniella floridana: tyrS (Q7VR52; by sequence model)
- Blochmanniella pennsylvanica (strain BPEN): tyrS (Q492T7; by sequence model)
- Bordetella avium (strain 197N): tyrS (Q2KV13; by sequence model)
- Bordetella bronchiseptica (strain ATCC BAA-588 / NCTC 13252 / RB50) (Alcaligenes bronchisepticus): tyrS (Q7WFD0; by sequence model)
- Bordetella parapertussis (strain 12822 / ATCC BAA-587 / NCTC 13253): tyrS (Q7W3Z8; by sequence model)
- Bordetella pertussis (strain Tohama I / ATCC BAA-589 / NCTC 13251): tyrS (Q7VUW5; by sequence model)
- Borrelia duttonii (strain Ly): tyrS (B5RLQ9; by sequence model)
- Borrelia garinii subsp. bavariensis (strain ATCC BAA-2496 / DSM 23469 / PBi) (Borreliella bavariensis): tyrS (Q661P9; by sequence model)
- Borrelia hermsii (strain HS1 / DAH): tyrS (B2S074; by sequence model)
- Borrelia recurrentis (strain A1): tyrS (B5RRH9; by sequence model)
- Borrelia turicatae (strain 91E135): tyrS (A1QZF9; by sequence model)
- Borreliella afzelii (strain PKo) (Borrelia afzelii): tyrS (Q0SNE3; by sequence model)
- Borreliella burgdorferi (strain ATCC 35210 / DSM 4680 / CIP 102532 / B31) (Borrelia burgdorferi): tyrS (O51343; by sequence model)
- Borreliella burgdorferi (strain ZS7) (Borrelia burgdorferi): tyrS (B7J1U2; by sequence model)
- Bos taurus (Bovine): YARS1 (Q29465; physiological direction left-to-right; by similarity)
- Bradyrhizobium diazoefficiens (strain JCM 10833 / BCRC 13528 / IAM 13628 / NBRC 14792 / USDA 110): tyrS (Q89M63; by sequence model)
- Brucella abortus (strain 2308): tyrS (Q2YNR0; by sequence model)
- Brucella abortus biovar 1 (strain 9-941): tyrS (Q57DI5; by sequence model)
- Brucella melitensis biotype 1 (strain ATCC 23456 / CCUG 17765 / NCTC 10094 / 16M): tyrS (Q8YGV8; by sequence model)
- Brucella suis biovar 1 (strain 1330): tyrS (Q8G105; by sequence model)
- Buchnera aphidicola subsp. Acyrthosiphon pisum (strain 5A): tyrS (B8D8S2; by sequence model)
- Buchnera aphidicola subsp. Acyrthosiphon pisum (strain APS) (Acyrthosiphon pisum symbiotic bacterium): tyrS (P57221; by sequence model)
- Buchnera aphidicola subsp. Acyrthosiphon pisum (strain Tuc7): tyrS (B8D726; by sequence model)
- Buchnera aphidicola subsp. Baizongia pistaciae (strain Bp): tyrS (Q89AW3; by sequence model)
- Buchnera aphidicola subsp. Schizaphis graminum (strain Sg): tyrS (Q8KA14; by sequence model)
- Burkholderia lata (strain ATCC 17760 / DSM 23089 / LMG 22485 / NCIMB 9086 / R18194 / 383): tyrS (Q39JJ6; by sequence model)
- Burkholderia mallei (strain ATCC 23344): tyrS (Q62HB4; by sequence model)
- Burkholderia pseudomallei (strain 1710b): tyrS (Q3JNS0; by sequence model)
- Burkholderia pseudomallei (strain K96243): tyrS (Q63QX0; by sequence model)
- Burkholderia thailandensis (strain ATCC 700388 / DSM 13276 / CCUG 48851 / CIP 106301 / E264): tyrS (Q2SZ62; by sequence model)
- Caldanaerobacter subterraneus subsp. tengcongensis (strain DSM 15242 / JCM 11007 / NBRC 100824 / MB4) (Thermoanaerobacter tengcongensis): tyrS (Q8R6V5; by sequence model)
- Campylobacter jejuni (strain RM1221): tyrS (Q5HTJ2; by sequence model)
- Campylobacter jejuni subsp. jejuni serotype O:2 (strain ATCC 700819 / NCTC 11168): tyrS (Q9PN27; by sequence model)
- Carboxydothermus hydrogenoformans (strain ATCC BAA-161 / DSM 6008 / Z-2901): tyrS (Q3ABU4; by sequence model)
- Caulobacter sp. (strain K31): tyrS (B0SXC3; by sequence model)
- Caulobacter vibrioides (strain ATCC 19089 / CIP 103742 / CB 15) (Caulobacter crescentus): tyrS (Q9A756; by sequence model)
- Caulobacter vibrioides (strain NA1000 / CB15N) (Caulobacter crescentus): tyrS (B8GWL9; by sequence model)
- Cereibacter sphaeroides (strain ATCC 17023 / DSM 158 / JCM 6121 / CCUG 31486 / LMG 2827 / NBRC 12203 / NCIMB 8253 / ATH 2.4.1.) (Rhodobacter sphaeroides): tyrS (Q3J3I3; by sequence model)
- Cereibacter sphaeroides (strain ATCC 17025 / ATH 2.4.3) (Rhodobacter sphaeroides): tyrS (A4WR15; by sequence model)
- Cereibacter sphaeroides (strain ATCC 17029 / ATH 2.4.9) (Rhodobacter sphaeroides): tyrS (A3PIU9; by sequence model)
- Cereibacter sphaeroides (strain KD131 / KCTC 12085) (Rhodobacter sphaeroides): tyrS (B9KQU0; by sequence model)
- Chlamydia abortus (strain DSM 27085 / S26/3) (Chlamydophila abortus): tyrS (Q5L661; by sequence model)
- Chlamydia caviae (strain ATCC VR-813 / DSM 19441 / 03DC25 / GPIC) (Chlamydophila caviae): tyrS (Q823H9; by sequence model)
- Chlamydia muridarum (strain MoPn / Nigg): tyrS (Q9PKX8; by sequence model)
- Chlamydia pneumoniae (Chlamydophila pneumoniae): tyrS (Q9Z8I2; by sequence model)
- Chlamydia trachomatis serovar A (strain ATCC VR-571B / DSM 19440 / HAR-13): tyrS (Q3KMV9; by sequence model)
- Chlamydia trachomatis serovar D (strain ATCC VR-885 / DSM 19411 / UW-3/Cx): tyrS (O84065; by sequence model)
- Chlamydia trachomatis serovar L2 (strain ATCC VR-902B / DSM 19102 / 434/Bu): tyrS (B0B9H0; by sequence model)
- Chlamydia trachomatis serovar L2b (strain UCH-1/proctitis): tyrS (B0BB49; by sequence model)
- Chlorobaculum tepidum (strain ATCC 49652 / DSM 12025 / NBRC 103806 / TLS) (Chlorobium tepidum): tyrS (Q8KEW9; by sequence model)
- Chlorobium chlorochromatii (strain CaD3): tyrS (Q3ARF2; by sequence model)
- Chlorobium luteolum (strain DSM 273 / BCRC 81028 / 2530) (Pelodictyon luteolum): tyrS (Q3B5D0; by sequence model)
- Chromobacterium violaceum (strain ATCC 12472 / DSM 30191 / JCM 1249 / CCUG 213 / NBRC 12614 / NCIMB 9131 / NCTC 9757 / MK): tyrS (Q7NTI2; by sequence model)
- Citrobacter koseri (strain ATCC BAA-895 / CDC 4225-83 / SGSC4696): tyrS (A8AH18; by sequence model)
- Clostridium acetobutylicum (strain ATCC 824 / DSM 792 / JCM 1419 / IAM 19013 / LMG 5710 / NBRC 13948 / NRRL B-527 / VKM B-1787 / 2291 / W): tyrS2 (Q97KY6; by sequence model); tyrS1 (Q97LC5; by sequence model)
- Clostridium beijerinckii (strain ATCC 51743 / NCIMB 8052) (Clostridium acetobutylicum): tyrS (A6M293; by sequence model)
- Clostridium botulinum (strain 657 / Type Ba4): tyrS (C3KUT7; by sequence model)
- Clostridium botulinum (strain ATCC 19397 / Type A): tyrS (A7FYR9; by sequence model)
- Clostridium botulinum (strain Alaska E43 / Type E3): tyrS (B2UYM8; by sequence model)
- Clostridium botulinum (strain Eklund 17B / Type B): tyrS (B2TQ95; by sequence model)
- Clostridium botulinum (strain Hall / ATCC 3502 / NCTC 13319 / Type A): tyrS (A5I748; by sequence model)
- Clostridium botulinum (strain Kyoto / Type A2): tyrS (C1FLY1; by sequence model)
- Clostridium botulinum (strain Langeland / NCTC 10281 / Type F): tyrS (A7GIQ9; by sequence model)
- Clostridium botulinum (strain Loch Maree / Type A3): tyrS (B1L203; by sequence model)
- Clostridium botulinum (strain Okra / Type B1): tyrS (B1IFG0; by sequence model)
- Clostridium kluyveri (strain ATCC 8527 / DSM 555 / NBRC 12016 / NCIMB 10680 / K1): tyrS (A5N680; by sequence model)
- Clostridium kluyveri (strain NBRC 12016): tyrS (B9DZQ6; by sequence model)
- Clostridium perfringens (strain 13 / Type A): tyrS (Q8XMN6; by sequence model)
- Clostridium perfringens (strain ATCC 13124 / DSM 756 / JCM 1290 / NCIMB 6125 / NCTC 8237 / Type A): tyrS (Q0TTF4; by sequence model)
- Clostridium perfringens (strain SM101 / Type A): tyrS (Q0SVA4; by sequence model)
- Clostridium tetani (strain Massachusetts / E88): tyrS (Q891D3; by sequence model)
- Colwellia psychrerythraea (strain 34H / ATCC BAA-681) (Vibrio psychroerythus): tyrS (Q47V01; by sequence model)
- Corynebacterium diphtheriae (strain ATCC 700971 / NCTC 13129 / Biotype gravis): tyrS (Q6NHG2; by sequence model)
- Corynebacterium efficiens (strain DSM 44549 / YS-314 / AJ 12310 / JCM 11189 / NBRC 100395): tyrS (Q8FTM1; by sequence model)
- Corynebacterium glutamicum (strain ATCC 13032 / DSM 20300 / JCM 1318 / BCRC 11384 / CCUG 27702 / LMG 3730 / NBRC 12168 / NCIMB 10025 / NRRL B-2784 / 534): tyrS (Q8NQM8; by sequence model)
- Corynebacterium jeikeium (strain K411): tyrS (Q4JVY5; by sequence model)
- Coxiella burnetii (strain RSA 493 / Nine Mile phase I): tyrS (Q83EX7; by sequence model)
- Cronobacter sakazakii (strain ATCC BAA-894) (Enterobacter sakazakii): tyrS (A7MMK1; by sequence model)
- Cupriavidus pinatubonensis (strain JMP 134 / LMG 1197) (Cupriavidus necator (strain JMP 134)): tyrS (Q475S5; by sequence model)
- Cutibacterium acnes (strain DSM 16379 / KPA171202) (Propionibacterium acnes): tyrS (Q6A7W0; by sequence model)
- Cytophaga hutchinsonii (strain ATCC 33406 / DSM 1761 / CIP 103989 / NBRC 15051 / NCIMB 9469 / D465): tyrS (Q11UV9; by sequence model)
- Danio rerio (Zebrafish) (Brachydanio rerio): yars1 (Q6TGS6; physiological direction left-to-right; by similarity)
- Dechloromonas aromatica (strain RCB): tyrS (Q47B76; by sequence model)
- Dehalococcoides mccartyi (strain ATCC BAA-2266 / KCTC 15142 / 195) (Dehalococcoides ethenogenes (strain 195)): tyrS (Q3Z8V6; by sequence model)
- Dehalococcoides mccartyi (strain CBDB1): tyrS (Q3ZX03; by sequence model)
- Deinococcus radiodurans (strain ATCC 13939 / DSM 20539 / JCM 16871 / CCUG 27074 / LMG 4051 / NBRC 15346 / NCIMB 9279 / VKM B-1422 / R1): tyrS (Q9RR63; by sequence model)
- Desulfatibacillum aliphaticivorans: tyrS (B8FGS9; by sequence model)
- Desulfitobacterium hafniense (strain DSM 10664 / DCB-2): tyrS (B8G0N6; by sequence model)
- Desulfitobacterium hafniense (strain Y51): tyrS (Q251G4; by sequence model)
- Desulfosudis oleivorans (strain DSM 6200 / JCM 39069 / Hxd3) (Desulfococcus oleovorans): tyrS (A8ZUK6; by sequence model)
- Desulfotalea psychrophila (strain LSv54 / DSM 12343): tyrS (Q6AJ82; by sequence model)
- Dictyostelium discoideum (Social amoeba): mtyrS (Q54WD9; by similarity)
- Dinoroseobacter shibae (strain DSM 16493 / NCIMB 14021 / DFL 12): tyrS (A8LQM0; by sequence model)
- Drosophila melanogaster (Fruit fly): TyrRS-m (Q9W107; by similarity)
- Ehrlichia canis (strain Jake): tyrS (Q3YT49; by sequence model)
- Ehrlichia chaffeensis (strain ATCC CRL-10679 / Arkansas): tyrS (Q2GI13; by sequence model)
- Ehrlichia ruminantium (strain Gardel): tyrS (Q5FF40; by sequence model)
- Ehrlichia ruminantium (strain Welgevonden): tyrS (Q5HCB5; by sequence model)
- Encephalitozoon cuniculi (strain GB-M1) (Microsporidian parasite): ECU05_1120i (Q8SRV7)
- Enterobacter sp. (strain 638): tyrS (A4W9W0; by sequence model)
- Enterococcus faecalis (strain ATCC 700802 / V583): tyrS1 (P0DM33; by sequence model); tyrS2 (Q834C7; by sequence model)
- Enterococcus faecalis (strain TX4000 / JH2-2): tyrS1 (E6ELF6; by sequence model)
- Enterocytozoon bieneusi (strain H348) (Microsporidian parasite): EBI_24879 (B7XHC1)
- Erwinia tasmaniensis (strain DSM 17950 / CFBP 7177 / CIP 109463 / NCPPB 4357 / Et1/99): tyrS (B2VEN3; by sequence model)
- Escherichia coli (strain 55989 / EAEC): tyrS (B7L5J0; by sequence model)
- Escherichia coli (strain ATCC 8739 / DSM 1576 / NBRC 3972 / NCIMB 8545 / WDCM 00012 / Crooks): tyrS (B1IQB7; by sequence model)
- Escherichia coli (strain K12 / DH10B): tyrS (B1XFU9; by sequence model)
- Escherichia coli (strain K12 / MC4100 / BW2952): tyrS (C4ZYA0; by sequence model)
- Escherichia coli (strain SE11): tyrS (B6IB76; by sequence model)
- Escherichia coli (strain SMS-3-5 / SECEC): tyrS (B1LEP9; by sequence model)
- Escherichia coli (strain UTI89 / UPEC): tyrS (Q1RBF8; by sequence model)
- Escherichia coli O127:H6 (strain E2348/69 / EPEC): tyrS (B7URX8; by sequence model)
- Escherichia coli O139:H28 (strain E24377A / ETEC): tyrS (A7ZM99; by sequence model)
- Escherichia coli O157:H7: tyrS (P0AGK0; by sequence model)
- Escherichia coli O157:H7 (strain EC4115 / EHEC): tyrS (B5Z471; by sequence model)
- Escherichia coli O17:K52:H18 (strain UMN026 / ExPEC): tyrS (B7NB91; by sequence model)
- Escherichia coli O1:K1 / APEC: tyrS (A1ABI2; by sequence model)
- Escherichia coli O45:K1 (strain S88 / ExPEC): tyrS (B7M9Z1; by sequence model)
- Escherichia coli O6:H1 (strain CFT073 / ATCC 700928 / UPEC): tyrS (Q8FH88; by sequence model)
- Escherichia coli O7:K1 (strain IAI39 / ExPEC): tyrS (B7NTZ5; by sequence model)
- Escherichia coli O8 (strain IAI1): tyrS (B7M0J4; by sequence model)
- Escherichia coli O81 (strain ED1a): tyrS (B7MVB5; by sequence model)
- Escherichia coli O9:H4 (strain HS): tyrS (A8A0I0; by sequence model)
- Escherichia fergusonii (strain ATCC 35469 / DSM 13698 / CCUG 18766 / IAM 14443 / JCM 21226 / LMG 7866 / NBRC 102419 / NCTC 12128 / CDC 0568-73): tyrS (B7LQN3; by sequence model)
- Flavobacterium johnsoniae (strain ATCC 17061 / DSM 2064 / JCM 8514 / BCRC 14874 / CCUG 350202 / NBRC 14942 / NCIMB 11054 / UW101) (Cytophaga johnsonae): tyrS (A5FMI1; by sequence model)
- Flavobacterium psychrophilum (strain ATCC 49511 / DSM 21280 / CIP 103535 / JIP02/86): tyrS (A6GW04; by sequence model)
- Francisella tularensis subsp. tularensis (strain SCHU S4 / Schu 4): tyrS (Q5NGY5; by sequence model)
- Fusobacterium nucleatum subsp. nucleatum (strain ATCC 25586 / DSM 15643 / BCRC 10681 / CIP 101130 / JCM 8532 / KCTC 2640 / LMG 13131 / VPI 4355): tyrS (Q8RH57; by sequence model)
- Gallus gallus (Chicken): YARS1 (Q5ZJ08; physiological direction left-to-right; by similarity)
- Geobacillus kaustophilus (strain HTA426): tyrS (Q5KW48; by sequence model)
- Geobacter metallireducens (strain ATCC 53774 / DSM 7210 / GS-15): tyrS (Q39WF4; by sequence model)
- Geobacter sulfurreducens (strain ATCC 51573 / DSM 12127 / PCA): tyrS (Q74E25; by sequence model)
- Gloeobacter violaceus (strain ATCC 29082 / PCC 7421): tyrS (Q7ND21; by sequence model)
- Gluconobacter oxydans (strain 621H) (Gluconobacter suboxydans): tyrS (Q5FR80; by sequence model)
- Haemophilus ducreyi (strain 35000HP / ATCC 700724): tyrS (Q7VN81; by sequence model)
- Haemophilus influenzae (strain 86-028NP): tyrS (Q4QL45; by sequence model)
- Haemophilus influenzae (strain ATCC 51907 / DSM 11121 / KW20 / Rd): tyrS (P43836; by sequence model)
- Hahella chejuensis (strain KCTC 2396): tyrS (Q2S8Y9; by sequence model)
- Halalkalibacterium halodurans (strain ATCC BAA-125 / DSM 18197 / FERM 7344 / JCM 9153 / C-125) (Bacillus halodurans): tyrS (Q9K7X9; by sequence model)
- Haloarcula marismortui (strain ATCC 43049 / DSM 3752 / JCM 8966 / VKM B-1809) (Halobacterium marismortui): tyrS (Q5V4J1; by sequence model)
- Halobacterium salinarum (strain ATCC 29341 / DSM 671 / R1): tyrS (B0R7E0; by sequence model)
- Halobacterium salinarum (strain ATCC 700922 / JCM 11081 / NRC-1) (Halobacterium halobium): tyrS (Q9HN62; by sequence model)
- Halorubrum lacusprofundi (strain ATCC 49239 / DSM 5036 / JCM 8891 / ACAM 34): tyrS (B9LTA6; by sequence model)
- Hamiltonella defensa subsp. Acyrthosiphon pisum (strain 5AT): tyrS (C4K4B6; by sequence model)
- Helicobacter hepaticus (strain ATCC 51449 / 3B1): tyrS (Q7VHY1; by sequence model)
- Helicobacter pylori (strain ATCC 700392 / 26695) (Campylobacter pylori): tyrS (P56417; by sequence model)
- Helicobacter pylori (strain J99 / ATCC 700824) (Campylobacter pylori J99): tyrS (Q9ZL69; by sequence model)
- Hydrogenovibrio crunogenus (strain DSM 25203 / XCL-2) (Thiomicrospira crunogena): tyrS (Q31E84; by sequence model)
- Idiomarina loihiensis (strain ATCC BAA-735 / DSM 15497 / L2-TR): tyrS (Q5QVP5; by sequence model)
- Kineococcus radiotolerans (strain ATCC BAA-149 / DSM 14245 / SRS30216): tyrS (A6WCS8; by sequence model)
- Klebsiella pneumoniae subsp. pneumoniae (strain ATCC 700721 / MGH 78578): tyrS (A6T9Y5; by sequence model)
- Klebsiella variicola (strain 342) (Klebsiella pneumoniae): tyrS (B5XWP0; by sequence model)
- Lachnoclostridium phytofermentans (strain ATCC 700394 / DSM 18823 / ISDg) (Clostridium phytofermentans): tyrS (A9KMS8; by sequence model)
- Lactiplantibacillus plantarum (strain ATCC BAA-793 / NCIMB 8826 / WCFS1) (Lactobacillus plantarum): tyrS (Q88TV5; by sequence model)
- Lactobacillus acidophilus (strain ATCC 700396 / NCK56 / N2 / NCFM): tyrS (Q5FMI6; by sequence model)
- Lactobacillus delbrueckii subsp. bulgaricus (strain ATCC 11842 / DSM 20081 / BCRC 10696 / JCM 1002 / NBRC 13953 / NCIMB 11778 / NCTC 12712 / WDCM 00102 / Lb 14): tyrS (Q1GBW9; by sequence model)
- Lactobacillus delbrueckii subsp. bulgaricus (strain ATCC BAA-365 / Lb-18): tyrS (Q04CC7; by sequence model)
- Lactobacillus helveticus (strain DPC 4571): tyrS (A8YX30; by sequence model)
- Lactobacillus johnsonii (strain CNCM I-12250 / La1 / NCC 533): tyrS (Q74LL0; by sequence model)
- Lactococcus lactis subsp. cremoris (strain MG1363): tyrS (A2RIB1; by sequence model)
- Lactococcus lactis subsp. cremoris (strain SK11): tyrS (Q031T7; by sequence model)
- Lactococcus lactis subsp. lactis (strain IL1403) (Streptococcus lactis): tyrS (Q9CIH5; by sequence model)
- Laribacter hongkongensis (strain HLHK9): tyrS (C1DCW5; by sequence model)
- Latilactobacillus sakei subsp. sakei (strain 23K) (Lactobacillus sakei subsp. sakei): tyrS (Q38XK7; by sequence model)
- Legionella pneumophila (strain Lens): tyrS (Q5WYX4; by sequence model)
- Legionella pneumophila (strain Paris): tyrS (Q5X7H7; by sequence model)
- Legionella pneumophila subsp. pneumophila (strain Philadelphia 1 / ATCC 33152 / DSM 7513): tyrS (Q5ZY07; by sequence model)
- Leifsonia xyli subsp. xyli (strain CTCB07): tyrS (Q6AGC2; by sequence model)
- Leptospira interrogans serogroup Icterohaemorrhagiae serovar Lai (strain 56601): tyrS (Q8F411; by sequence model)
- Leptospira interrogans serogroup Icterohaemorrhagiae serovar copenhageni (strain Fiocruz L1-130): tyrS (Q72RP6; by sequence model)
- Leuconostoc citreum (strain KM20): tyrS (B1MW54; by sequence model)
- Leuconostoc mesenteroides subsp. mesenteroides (strain ATCC 8293 / DSM 20343 / BCRC 11652 / CCM 1803 / JCM 6124 / NCDO 523 / NBRC 100496 / NCIMB 8023 / NCTC 12954 / NRRL B-1118 / 37Y): tyrS (Q03UK8; by sequence model)
- Levilactobacillus brevis (Lactobacillus brevis): tyrS (Q7B9Y9; by sequence model)
- Ligilactobacillus salivarius (strain UCC118) (Lactobacillus salivarius): tyrS (Q1WSF8; by sequence model)
- Limosilactobacillus fermentum (strain NBRC 3956 / LMG 18251) (Lactobacillus fermentum): tyrS (B2GF15; by sequence model)
- Limosilactobacillus reuteri (strain DSM 20016) (Lactobacillus reuteri): tyrS (A5VHU6; by sequence model)
- Listeria innocua serovar 6a (strain ATCC BAA-680 / CLIP 11262): tyrS (Q92BB1; by sequence model)
- Listeria monocytogenes serotype 4a (strain HCC23): tyrS (B8DHE4; by sequence model)
- Listeria monocytogenes serotype 4b (strain CLIP80459): tyrS (C1KVP5; by sequence model)
- Listeria monocytogenes serotype 4b (strain F2365): tyrS (Q71Z70; by sequence model)
- Listeria monocytogenes serovar 1/2a (strain ATCC BAA-679 / EGD-e): tyrS (Q8Y6T4; by sequence model)
- Listeria welshimeri serovar 6b (strain ATCC 35897 / DSM 20650 / CCUG 15529 / CIP 8149 / NCTC 11857 / SLCC 5334 / V8): tyrS (A0AJ48; by sequence model)
- Macrococcoides caseolyticum (strain JCSC5402) (Macrococcus caseolyticus): tyrS (B9E7E5; by sequence model)
- Malacoplasma penetrans (strain HF-2) (Mycoplasma penetrans): tyrS (Q8EUX2; by sequence model)
- Mannheimia succiniciproducens (strain KCTC 0769BP / MBEL55E): tyrS (Q65T71; by sequence model)
- Mesomycoplasma hyopneumoniae (strain 232) (Mycoplasma hyopneumoniae): tyrS (Q601Y5; by sequence model)
- Mesomycoplasma hyopneumoniae (strain 7448) (Mycoplasma hyopneumoniae): tyrS (Q4A8U9; by sequence model)
- Mesomycoplasma hyopneumoniae (strain J / ATCC 25934 / NCTC 10110) (Mycoplasma hyopneumoniae): tyrS (Q4AAX3; by sequence model)
- Mesoplasma florum (strain ATCC 33453 / NBRC 100688 / NCTC 11704 / L1) (Acholeplasma florum): tyrS (Q6F0M8; by sequence model)
- Mesorhizobium japonicum (strain LMG 29417 / CECT 9101 / MAFF 303099) (Mesorhizobium loti (strain MAFF 303099)): tyrS (Q98NS5; by sequence model)
- Methanobrevibacter smithii (strain ATCC 35061 / DSM 861 / OCM 144 / PS): tyrS (A5UKJ0; by sequence model)
- Methanocaldococcus jannaschii (strain ATCC 43067 / DSM 2661 / JAL-1 / JCM 10045 / NBRC 100440) (Methanococcus jannaschii): tyrS (Q57834)
- Methanococcoides burtonii (strain DSM 6242 / NBRC 107633 / OCM 468 / ACE-M): tyrS (Q12W06; by sequence model)
- Methanococcus maripaludis (strain DSM 14266 / JCM 13030 / NBRC 101832 / S2 / LL): tyrS (Q6M0K7; by sequence model)
- Methanococcus vannielii (strain ATCC 35089 / DSM 1224 / JCM 13029 / OCM 148 / SB): tyrS (A6URQ1; by sequence model)
- Methanocorpusculum labreanum (strain ATCC 43576 / DSM 4855 / Z): tyrS (A2SU89; by sequence model)
- Methanoculleus marisnigri (strain ATCC 35101 / DSM 1498 / JR1): tyrS (A3CYG9; by sequence model)
- Methanopyrus kandleri (strain AV19 / DSM 6324 / JCM 9639 / NBRC 100938): tyrS (Q8TXZ2; by sequence model)
- Methanosarcina acetivorans (strain ATCC 35395 / DSM 2834 / JCM 12185 / C2A): tyrS (Q8TSI1; by sequence model)
- Methanosarcina barkeri (strain Fusaro / DSM 804): tyrS (Q46BQ5; by sequence model)
- Methanosarcina mazei (strain ATCC BAA-159 / DSM 3647 / Goe1 / Go1 / JCM 11833 / OCM 88) (Methanosarcina frisia): tyrS (Q8PVK0; by sequence model)
- Methanosphaera stadtmanae (strain ATCC 43021 / DSM 3091 / JCM 11832 / MCB-3): tyrS (Q2NHE1; by sequence model)
- Methanospirillum hungatei JF-1 (strain ATCC 27890 / DSM 864 / NBRC 100397 / JF-1): tyrS (Q2FNA1; by sequence model)
- Methanothermobacter thermautotrophicus (strain ATCC 29096 / DSM 1053 / JCM 10044 / NBRC 100330 / Delta H) (Methanobacterium thermoautotrophicum): tyrS (O27795; by sequence model)

Enzyme classification: EC 6.1.1.1, tyrosine--tRNA ligase
Gene Ontology function: GO:0004831 tyrosine-tRNA ligase activity
Cross-references: EcoCyc TYROSINE--TRNA-LIGASE-RXN; MetaCyc TYROSINE--TRNA-LIGASE-RXN; KEGG R02918
Rhea entry RHEA:10220. (part 1 of 2)
